Category: Purinergic receptors P2X
Organism: Homo sapiens
Source: HGNC, mainclass

Members (7):
- P2RX1, P2RX2, P2RX3, P2RX4, P2RX5, P2RX6, P2RX7